Reaction: (R)-lipoamide + 3-carboxy-1-hydroxypropylthiamine diphosphate = 4 H(+) + thiamine diphosphate + S-succinyl-dihydrolipoamide
Mass and charge balanced.
Compounds:
- (R)-lipoamide (MNXM1024; chebi:83094), C8H15NOS2, charge 0, SMILES NC(=O)CCCC[C@@H]1CCSS1
- 3-carboxy-1-hydroxypropylthiamine diphosphate (MNXM3480; chebi:1463), C16H25N4O10P2S, charge 1, SMILES CC1=NC(N)=C(C[N+]2=C(C(O)CCC(=O)O)SC(CCOP(=O)(O)OP(=O)(O)O)=C2C)C=N1
- H(+) (MNXM1; mnx:PROTON), H, charge 1, SMILES [H+]
- thiamine diphosphate (MNXM256; chebi:58937), C12H16N4O7P2S, charge -2, SMILES CC1=NC(N)=C(C[N+]2=CSC(CCOP(=O)([O-])OP(=O)([O-])[O-])=C2C)C=N1
- S-succinyl-dihydrolipoamide (MNXM735017; metacycM:CPD0-341), C12H20NO4S2, charge -1, SMILES NC(=O)CCCC[C@@H](CCS)SC(=O)CCC(=O)[O-]

The same reaction in each source database:
- ModelSEED: Lipoamide + 3-Carboxy-1-hydroxypropyl-ThPP = TPP + S-Succinyldihydrolipoamide

Names: R03316; 2-oxidoreductase(decarboxylating and acceptor-succinylating); 3-Carboxy-1-hydroxypropyl-ThPP:lipoamde; oxoglutarate dehydrogenase (succinyl-transferring)
EC numbers: 1.2.4.2 (oxoglutarate dehydrogenase (succinyl-transferring))
Source identifiers: ModelSEED rxn02376
MetaNetX MNXR146793
